Organism: Homo sapiens
Source: HGNC, mainclass

Members (5):
1. NPHS2, STOM, STOML1, STOML2, STOML3

Category: Stomatin family